Organism: Severe acute respiratory syndrome-related coronavirus
Assembly: Homodimer

Components:
1. rep processed chain (Replicase polyprotein 1ab, UniProt P0C6X7-PRO_0000037312), 2 copies

Disease: Severe acute respiratory syndrome (SARS) [EFO:0000694]: A viral respiratory infection caused by the SARS coronavirus. It is transmitted through close person-to-person contact. It is manifested with high fever, headache, dry cough and myalgias. It may progress to pneumonia and cause death.
EC: 3.4.22
Reactome: R-COV-9684343
PDB structures: 2DUC, 2bx3, 2v6n, 2hob, 1wof, 2z9g, 2a5k, 2z9k, 5b6o, 2q6g, 2a5a, 2z3d, 5n5o, 2c3s, 1uj1, 3ebn, 4twy, 2qiq, 2d2d, 2z9l, 2bx4, 2alv, 2z3c, 1uk3, 2z9j, 2z94, 1uk2, 5n19, 1z1j, 2amd, 3d62, 2qc2, 2z3e
Evidence: physical interaction evidence used in manual assertion (ECO:0000353); intact:EBI-25567582
References: PMID 18559270, PMID 16219322, PMID 27799534, PMID 18094151, PMID 16511208, PMID 20489209, PMID 19319935, PMID 17855091, PMID 25614110, PMID 16128623, PMID 17189639, PMID 16242152, PMID 16250632, PMID 17599357, PMID 17981158, PMID 14585926, PMID 15788388, PMID 18611220, PMID 18255185

Complex: SARS-CoV main protease complex
Complex Portal accession: CPX-5706
Also called: 3C-like protease complex; 3CLpro complex

The 3C-like protease of the SARS-CoV coronavirus required for processing the polyproteins that are translated from the viral RNA. Cleaves at 11 cleavage sites on the large polyprotein 1ab (P0C6X7); the recognition sequence at most sites is [ILMVF]-Q-|-[SGACN].

Properties: Specific enzymatic cleavages in vivo by its own proteases yield mature proteins. 3C-like and Papain-like (nsp3, PRO_0000037311) proteases are autocatalytically processed.

Gene Ontology: endopeptidase activity (GO:0004175); protein processing (GO:0016485); endopeptidase complex (GO:1905369); viral RNA genome replication (GO:0039694)